Compound: Oxidized Watasenia luciferin
KEGG compound C03888

## Properties
Formula: C25H21N3O9S2
Exact mass: 571.0719
Mol weight: 571.58

## Reactions
Watasenia luciferin + Oxygen <=> Oxidized Watasenia luciferin + hn + CO2 (R04078, EC 1.13.12.8)

## Cross-references
PubChem: 6621
ChEBI: 16877
NIKKAJI: J1.791.042F
